Pathway: L-homocysteine biosynthesis
Organism: Aquifex aeolicus (strain VF5)

Class: Amino-acid biosynthesis

Sub-pathway: L-homocysteine from S-adenosyl-L-homocysteine
Step 1 of 1: Adenosylhomocysteinase, gene ahcY (aq_1180), UniProt O67240, EC 3.13.2.1
  S-adenosyl-L-homocysteine + H2O = L-homocysteine + adenosine [RHEA:21708]
  Cofactors: NAD(+)
  Location: Cytoplasm
  Function: May play a key role in the regulation of the intracellular concentration of adenosylhomocysteine.
  Evidence for the pathway: by sequence model
